Olfr1189 (MGI:MGI:3031023)
GO-CAM causal activity model. Organism: Mus musculus.

Annotated activities:
- Or4c102 acts causally upstream of or within sensory perception of smell [sequence alignment: PMID 14611657]
- Or4c102 acts causally upstream of or within G protein-coupled receptor signaling pathway [sequence alignment: PMID 14611657]
- Or4c102 has olfactory receptor activity [sequence alignment: PMID 14611657]
Other statements:
- Or4c102 (located in membrane) [sequence alignment: PMID 14611657]